Ortholog: (S)-tetrahydroprotoberberine N-methyltransferase
KEGG ortholog K13396
EC: 2.1.1.122

Reactions catalysed
- Stylopine + S-Adenosyl-L-methionine <=> (S)-cis-N-Methylstylopine + S-Adenosyl-L-homocysteine (R04691)
- S-Adenosyl-L-methionine + (S)-Canadine <=> S-Adenosyl-L-homocysteine + (S)-cis-N-Methylcanadine (R08789)

Pathways
- Isoquinoline alkaloid biosynthesis (map00950)
- Metabolic pathways (map01100)
- Biosynthesis of secondary metabolites (map01110)

Modules
- Sanguinarine biosynthesis, (S)-reticuline => sanguinarine (M00945)
- Noscapine biosynthesis, (S)-reticuline => noscapine (M00946)

Functional classification
- Enzymes > 2. Transferases > 2.1  Transferring one-carbon groups > 2.1.1  Methyltransferases > 2.1.1.122  (S)-tetrahydroprotoberberine N-methyltransferase

Cross-references
- GO: 0030782

References
- Liscombe DK and Facchini PJ. Molecular cloning and characterization of tetrahydroprotoberberine cis-N-methyltransferase, an enzyme involved in alkaloid biosynthesis in opium poppy. J Biol Chem 282:14741-51 (2007) doi:10.1074/jbc.M611908200
